Organism: Bradyrhizobium sp. (strain BTAi1 / ATCC BAA-1182)

Sub-pathway: (R)-lactate from methylglyoxal
Step 2 of 2: Hydroxyacylglutathione hydrolase, gene gloB (BBta_7609), UniProt A5ETG1, EC 3.1.2.6
  an S-(2-hydroxyacyl)glutathione + H2O = a 2-hydroxy carboxylate + glutathione + H(+) [RHEA:21864]
  Cofactors: Zn(2+)
  Function: Thiolesterase that catalyzes the hydrolysis of S-D-lactoyl-glutathione to form glutathione and D-lactic acid.
  Evidence for the pathway: by sequence model

Pathway: methylglyoxal degradation (secondary metabolite metabolism) in Bradyrhizobium sp. (strain BTAi1 / ATCC BAA-1182).
